Reaction: (R)-Propane-1,2-diol (MNXM1364597) + NADP(+) (MNXM5) = NADPH (MNXM738702) + (R)-lactaldehyde (MNXM909)
Not balanced or not checked.
Compounds:
- (R)-Propane-1,2-diol (MNXM1364597; biggM:12ppd__R)
- NADP(+) (MNXM5; chebi:58349), C21H25N7O17P3, charge -3, SMILES NC(=O)C1=CC=C[N+]([C@@H]2O[C@H](COP(=O)([O-])OP(=O)([O-])OC[C@H]3O[C@@H](N4C=NC5=C4N=CN=C5N)[C@H](OP(=O)([O-])[O-])[C@@H]3O)[C@@H](O)[C@H]2O)=C1
- NADPH (MNXM738702; chebi:57783), C21H26N7O17P3, charge -4, SMILES NC(=O)C1=CN([C@@H]2O[C@H](COP(=O)([O-])OP(=O)([O-])OC[C@H]3O[C@@H](N4C=NC5=C4N=CN=C5N)[C@H](OP(=O)([O-])[O-])[C@@H]3O)[C@@H](O)[C@H]2O)C=CC1
- (R)-lactaldehyde (MNXM909; chebi:17167), C3H6O2, charge 0, SMILES C[C@@H](O)C=O

The same reaction in each source database:
- BiGG: (R)-Propane-1,2-diol + Nicotinamide adenine dinucleotide phosphate = H+ + D-Lactaldehyde + Nicotinamide adenine dinucleotide phosphate - reduced

Names: Propane-1,2-diol:NADP+ 1-oxidoreductase
EC numbers: 1.1.1
Source identifiers: BiGG PPDOy
MetaNetX MNXR195543
